MNXR120292: reaction in the MetaNetX namespace

Reaction: di-trans,octa-cis-undecaprenyl diphosphate + a mature peptidoglycan with (L-alanyl-gamma-D-glutamyl-meso-2,6-diaminopimeloyl-D-alanyl-D-alanine) pentapeptide = a nascent peptidoglycan with (L-alanyl-gamma-D-glutamyl-meso-2,6-diaminopimeloyl-D-alanyl-D-alanine) pentapeptide
Not balanced or not checked.
Compounds:
- di-trans,octa-cis-undecaprenyl diphosphate (MNXM1364683; chebi:58405), C55H89O7P2, charge -3, SMILES CC(C)=CCC/C(C)=C/CC/C(C)=C/CC/C(C)=C\CC/C(C)=C\CC/C(C)=C\CC/C(C)=C\CC/C(C)=C\CC/C(C)=C\CC/C(C)=C\CC/C(C)=C\COP(=O)([O-])OP(=O)([O-])[O-]
- a mature peptidoglycan with (L-alanyl-gamma-D-glutamyl-meso-2,6-diaminopimeloyl-D-alanyl-D-alanine) pentapeptide (MNXM148803; metacycM:CPD-17985), C40H61N8O21*, charge -2, SMILES [*]O[C@H]1[C@H](O)[C@@H](NC(C)=O)[C@H](O[C@@H]2C3COC(O3)[C@H](NC(C)=O)[C@H]2O[C@H](C)C(=O)N[C@@H](C)C(=O)N[C@H](CCC(=O)N[C@@H](CCC[C@@H]([NH3+])C(=O)[O-])C(=O)N[C@H](C)C(=O)N[C@H](C)C(=O)[O-])C(=O)[O-])O[C@@H]1CO
- a nascent peptidoglycan with (L-alanyl-gamma-D-glutamyl-meso-2,6-diaminopimeloyl-D-alanyl-D-alanine) pentapeptide (MNXM147022; metacycM:CPD-17927), C95H151N8O28P2*, charge -4, SMILES [*]O[C@H]1[C@H](O)[C@@H](NC(C)=O)[C@H](O[C@H]2[C@H](O[C@H](C)C(=O)N[C@@H](C)C(=O)N[C@H](CCC(=O)N[C@@H](CCC[C@@H]([NH3+])C(=O)[O-])C(=O)N[C@H](C)C(=O)N[C@H](C)C(=O)[O-])C(=O)[O-])[C@@H](NC(C)=O)[C@@H](OP(=O)([O-])OP(=O)([O-])OC/C=C(/C)CC/C=C(/C)CC/C=C(/C)CC/C=C(/C)CC/C=C(/C)CC/C=C(/C)CC/C=C(/C)CC/C=C(/C)CC/C=C(\C)CC/C=C(\C)CCC=C(C)C)O[C@@H]2CO)O[C@@H]1CO

The same reaction in each source database:
- MetaCyc RXN-16685: a nascent peptidoglycan with (L-alanyl-gamma-D-glutamyl-meso-2,6-diaminopimeloyl-D-alanyl-D-alanine) pentapeptide => a mature peptidoglycan with (L-alanyl-gamma-D-glutamyl-meso-2,6-diaminopimeloyl-D-alanyl-D-alanine) pentapeptide + di-trans,octa-cis-undecaprenyl diphosphate + H+
